Category: Mesenchymal stem cells
Organism: Homo sapiens
Source: UniProt tissue, tissue

Members (3):
DPPA2, SNAI2, TNFAIP6